Equation: (E)-cinnamate + NADPH + O2 + H(+) = trans-2-coumarate + NADP(+) + H2O
Left side:
- (E)-cinnamate [trans-cinnamate]: CHEBI:15669; formula C9H7O2, charge -1; SMILES O=C([O-])/C=C/c1ccccc1
- NADPH [NADPH(4−)]: CHEBI:57783; formula C21H26N7O17P3, charge -4; SMILES NC(=O)C1=CN([C@@H]2O[C@H](COP(=O)([O-])OP(=O)([O-])OC[C@H]3O[C@@H](n4cnc5c(N)ncnc54)[C@H](OP(=O)([O-])[O-])[C@@H]3O)[C@@H](O)[C@H]2O)C=CC1
- O2 [dioxygen]: CHEBI:15379; formula O2, charge 0; SMILES O=O
- H(+) [hydron]: CHEBI:15378; formula H, charge 1; SMILES [H+]
Right side:
- trans-2-coumarate: CHEBI:12875; formula C9H7O3, charge -1; SMILES O=C([O-])/C=C/c1ccccc1O
- NADP(+) [NADP(3−)]: CHEBI:58349; formula C21H25N7O17P3, charge -3; SMILES NC(=O)c1ccc[n+]([C@@H]2O[C@H](COP(=O)([O-])OP(=O)([O-])OC[C@H]3O[C@@H](n4cnc5c(N)ncnc54)[C@H](OP(=O)([O-])[O-])[C@@H]3O)[C@@H](O)[C@H]2O)c1
- H2O [water]: CHEBI:15377; formula H2O, charge 0; SMILES O
Reaction SMILES (left to right): O=C([O-])/C=C/C1=CC=CC=C1.NC(=O)C1=CN([C@@H]2O[C@H](COP(=O)([O-])OP(=O)([O-])OC[C@H]3O[C@@H](N4C=NC5=C4N=CN=C5N)[C@H](OP(=O)([O-])[O-])[C@@H]3O)[C@@H](O)[C@H]2O)C=CC1.O=O.[H+]>>O=C([O-])/C=C/C1=C(O)C=CC=C1.NC(=O)C1=CC=C[N+]([C@@H]2O[C@H](COP(=O)([O-])OP(=O)([O-])OC[C@H]3O[C@@H](N4C=NC5=C4N=CN=C5N)[C@H](OP(=O)([O-])[O-])[C@@H]3O)[C@@H](O)[C@H]2O)=C1.[H]O[H]
Status: approved, chemically balanced.

Literature: PMID:4153528, PMID:38077428

Enzyme classification: EC 1.14.13.14, trans-cinnamate 2-monooxygenase
Gene Ontology function: GO:0050344 trans-cinnamate 2-monooxygenase activity
Cross-references: MetaCyc TRANS-CINNAMATE-2-MONOOXYGENASE-RXN; KEGG R02254
Rhea entry RHEA:10956.
